Retinol dehydrogenase 16 (RDH16, UniProt O75452)

Organism: Homo sapiens
Cofactors: NAD
EC: 1.1.-.-

Reactions catalysed:
11-cis-Retinaldehyde => Retinal

Function:
Oxidoreductase with a preference for NAD. Oxidizes all- trans-retinol and 13-cis-retinol to the corresponding aldehydes. Has higher activity towards CRBP-bound retinol than with free retinol. Oxidizes 3-alpha-hydroxysteroids. Oxidizes androstanediol and androsterone to dihydrotestosterone and androstanedione. Can also catalyze the reverse reaction